# mRNA surveillance pathway - Homo sapiens (human)
KEGG pathway hsa03015
Organism: Homo sapiens (human) (Eukaryotes > Animals > Mammals > Primates)
Class: Genetic Information Processing > Translation

The mRNA surveillance pathway is a quality control mechanism that detects and degrades abnormal mRNAs. These pathways include nonsense-mediated mRNA decay (NMD), nonstop mRNA decay (NSD), and no-go decay (NGD). NMD is a mechanism that eliminates mRNAs containing premature translation-termination codons (PTCs). In vertebrates, PTCs trigger efficient NMD when located upstream of an exon junction complex (EJC). Upf3, together with Upf1 and Upf2, may signal the presence of the PTC to the 5'end of the transcript, resulting in decapping and rapid exonucleolytic digestion of the mRNA. In the NSD pathway, which targets mRNAs lacking termination codons, the ribosome is believed to translate through the 3' untranslated region and stall at the end of the poly(A) tail. NSD involves an eRF3-like protein, Ski7p, which is hypothesized to bind the empty A site of the ribosome and recruit the exosome to degrade the mRNA from the 3' end. NGD targets mRNAs with stalls in translation elongation for endonucleolytic cleavage in a process involving the Dom34 and Hbs1 proteins.

[Interactions and regulation]
- NCBP1 binds NCBP2/NCBP2L and UPF1.
- NUDT21 binds CPSF6/CPSF7.
- CLP1 binds PCF11.
- The complex of FIP1L1 + CPSF3 + CPSF2 + CPSF1 + CPSF4/CPSF4L binds the complex of WDR33 + WDR82 + PPP1CA/PPP1CB/PPP1CC + SSU72.
- NXF1 group (NXF1, NXF3, NXF2, NXF2B) binds NXT1/NXT2.
- SYMPK binds the complex of CSTF1 + CSTF2/CSTF2T + CSTF3.
- MSI2/DAZAP1/MSI1 binds PABPC4L group (PABPC4L, PABPC5, PABPC1, PABPC1L2A, PABPC3, PABPC1L2B, PABPC1L, PABPC4).
- ETF1 binds the complex of UPF1 + UPF2 + UPF3B/UPF3A.
- The complex of UPF1 + UPF2 + UPF3B/UPF3A binds GSPT2/GSPT1.
- GSPT2/GSPT1 binds PABPC4L group.
- SMG1 binds PPP2R3B group (PPP2R3B, PPP2R3C, PPP2CA, PPP2CB, PPP2R1A, PPP2R1B, PPP2R2A, PPP2R2B, PPP2R2C, PPP2R3A, PPP2R5A, PPP2R5B, PPP2R5C, PPP2R5D, PPP2R5E, PPP2R2D) and SMG7.
- SMG1 activates UPF1 by phosphorylation and binding.
- SMG7 binds SMG5 and UPF1.
- SMG5 binds UPF1.
- PPP2R3B group binds SMG5 and SMG6.
- SMG6 binds UPF1.
- HBS1L binds PELO.

[Genes]
- BCL2L2-PABPN1 (100529063): BCL2L2-PABPN1 readthrough [K14396]
- ALYREF (10189): Aly/REF export factor [K12881]
- SRRM1 (10250): serine and arginine repetitive matrix 1 [K13171]
- SAP18 (10284): Sin3A associated protein 18 [K14324]
- NXF1 (10482): nuclear RNA export factor 1 [K14284]
- HBS1L (10767): HBS1 like translational GTPase [K14416]
- CPSF4 (10898): cleavage and polyadenylation specific factor 4 [K14404]
- PAPOLA (10914): poly(A) polymerase alpha [K14376; EC 2.7.7.19]
- RNPS1 (10921): RNA binding protein with serine rich domain 1 [K14325]
- CLP1 (10978): cleavage factor polyribonucleotide kinase subunit 1 [K14399; EC 2.7.1.78]
- NUDT21 (11051): nudix hydrolase 21 [K14397]
- CPSF6 (11052): cleavage and polyadenylation specific factor 6 [K14398]
- DDX19B (11269): DEAD-box helicase 19B [K18655; EC 5.6.2.7]
- MSI2 (124540): musashi RNA binding protein 2 [K14411]
- PABPC4L (132430): poly(A) binding protein cytoplasmic 4 like [K13126]
- SSU72L6 (136157): SSU72 like 6 [K15544; EC 3.1.3.16]
- PABPC5 (140886): poly(A) binding protein cytoplasmic 5 [K13126]
- SSU72L3 (143506): SSU72 like 3 [K15544; EC 3.1.3.16]
- CSTF1 (1477): cleavage stimulation factor subunit 1 [K14406]
- CSTF2 (1478): cleavage stimulation factor subunit 2 [K14407]
- CSTF3 (1479): cleavage stimulation factor subunit 3 [K14408]
- SSU72L5 (196120): SSU72 like 5 [K15544; EC 3.1.3.16]
- ETF1 (2107): eukaryotic translation termination factor 1 [K03265]
- CASC3 (22794): CASC3 exon junction complex subunit [K14323]
- NCBP2 (22916): nuclear cap binding protein subunit 2 [K12883]
- ACIN1 (22985): apoptotic chromatin condensation inducer 1 [K12875]
- SMG1 (23049): SMG1 nonsense mediated mRNA decay associated PI3K related kinase [K08873; EC 2.7.11.1]
- CSTF2T (23283): cleavage stimulation factor subunit 2 tau variant [K14407]
- SMG6 (23293): SMG6 nonsense mediated mRNA decay factor [K11124; EC 3.1.-.-]
- SMG5 (23381): SMG5 nonsense mediated mRNA decay factor [K11125]
- TARDBP (23435): TAR DNA binding protein [K23600]
- GSPT2 (23708): G1 to S phase transition 2 [K03267]
- FUS (2521): FUS RNA binding protein [K13098]
- UPF2 (26019): UPF2 regulator of nonsense mediated mRNA decay [K14327]
- DAZAP1 (26528): DAZ associated protein 1 [K14411]
- PABPC1 (26986): poly(A) binding protein cytoplasmic 1 [K13126]
- GLE1 (2733): GLE1 RNA export mediator [K18723]
- PPP2R3B (28227): protein phosphatase 2 regulatory subunit B''beta [K11583]
- SSU72 (29101): SSU72 homolog, RNA polymerase II CTD phosphatase [K15544; EC 3.1.3.16]
- NXT1 (29107): nuclear transport factor 2 like export factor 1 [K14285]
- GSPT1 (2935): G1 to S phase transition 1 [K03267]
- CPSF1 (29894): cleavage and polyadenylation specific factor 1 [K14401]
- PABPC1L2A (340529): poly(A) binding protein cytoplasmic 1 like 2A [K13126]
- SSU72L2 (390031): SSU72 like 2 [K15544; EC 3.1.3.16]
- SSU72L1 (390033): SSU72 like 1 [K15544; EC 3.1.3.16]
- PABPN1L (390748): PABPN1 like, cytoplasmic [K14396]
- NCBP2L (392517): nuclear cap binding protein subunit 2 like [K12883]
- MAGOH (4116): mago homolog, exon junction complex subunit [K12877]
- SSU72L4 (441584): SSU72 like 4 [K15544; EC 3.1.3.16]
- MSI1 (4440): musashi RNA binding protein 1 [K14411]
- NCBP1 (4686): nuclear cap binding protein subunit 1 [K12882]
- PABPC3 (5042): poly(A) binding protein cytoplasmic 3 [K13126]
- PCF11 (51585): PCF11 cleavage and polyadenylation factor subunit [K14400]
- CPSF3 (51692): cleavage and polyadenylation specific factor 3 [K14403; EC 3.1.27.-]
- PELO (53918): pelota mRNA surveillance and ribosome rescue factor [K06965]
- CPSF2 (53981): cleavage and polyadenylation specific factor 2 [K14402]
- PNN (5411): pinin, desmosome associated protein [K13114]
- PPP1CA (5499): protein phosphatase 1 catalytic subunit alpha [K06269; EC 3.1.3.16]
- PPP1CB (5500): protein phosphatase 1 catalytic subunit beta [K06269; EC 3.1.3.16]
- PPP1CC (5501): protein phosphatase 1 catalytic subunit gamma [K06269; EC 3.1.3.16]
- PPP2R3C (55012): protein phosphatase 2 regulatory subunit B''gamma [K11583]
- MAGOHB (55110): mago homolog B, exon junction complex subunit [K12877]
- PPP2CA (5515): protein phosphatase 2 catalytic subunit alpha [K04382; EC 3.1.3.16]
- PPP2CB (5516): protein phosphatase 2 catalytic subunit beta [K04382; EC 3.1.3.16]
- PPP2R1A (5518): protein phosphatase 2 scaffold subunit Aalpha [K03456]
- PPP2R1B (5519): protein phosphatase 2 scaffold subunit Abeta [K03456]
- PPP2R2A (5520): protein phosphatase 2 regulatory subunit Balpha [K04354]
- PPP2R2B (5521): protein phosphatase 2 regulatory subunit Bbeta [K04354]
- PPP2R2C (5522): protein phosphatase 2 regulatory subunit Bgamma [K04354]
- PPP2R3A (5523): protein phosphatase 2 regulatory subunit B''alpha [K11583]
- PPP2R5A (5525): protein phosphatase 2 regulatory subunit B'alpha [K11584]
- PPP2R5B (5526): protein phosphatase 2 regulatory subunit B'beta [K11584]
- PPP2R5C (5527): protein phosphatase 2 regulatory subunit B'gamma [K11584]
- PPP2R5D (5528): protein phosphatase 2 regulatory subunit B'delta [K11584]
- PPP2R5E (5529): protein phosphatase 2 regulatory subunit B'epsilon [K11584]
- DDX19A (55308): DEAD-box helicase 19A [K18655; EC 5.6.2.7]
- WDR33 (55339): WD repeat domain 33 [K15542]
- PPP2R2D (55844): protein phosphatase 2 regulatory subunit Bdelta [K04354]
- NXT2 (55916): nuclear transport factor 2 like export factor 2 [K14285]
- NXF3 (56000): nuclear RNA export factor 3 [K14284]
- NXF2 (56001): nuclear RNA export factor 2 [K14284]
- PAPOLB (56903): poly(A) polymerase beta [K14376; EC 2.7.7.19]
- UPF1 (5976): UPF1 RNA helicase and ATPase [K14326; EC 5.6.2.5, 5.6.2.3]
- CPSF4L (642843): cleavage and polyadenylation specific factor 4 like [K14404]
- PABPC1L2B (645974): poly(A) binding protein cytoplasmic 1 like 2B [K13126]
- PAPOLG (64895): poly(A) polymerase gamma [K14376; EC 2.7.7.19]
- UPF3B (65109): UPF3B regulator of nonsense mediated mRNA decay [K14328]
- UPF3A (65110): UPF3A regulator of nonsense mediated mRNA decay [K14328]
- NXF2B (728343): nuclear RNA export factor 2B [K14284]
- DDX39B (7919): DExD-box helicase 39B [K12812; EC 5.6.2.7]
- CPSF7 (79869): cleavage and polyadenylation specific factor 7 [K14398]
- WDR82 (80335): WD repeat domain 82 [K14962]
- PABPC1L (80336): poly(A) binding protein cytoplasmic 1 like [K13126]
- PABPN1 (8106): poly(A) binding protein nuclear 1 [K14396]
- FIP1L1 (81608): factor interacting with PAPOLA and CPSF1 [K14405]
- SYMPK (8189): symplekin scaffold protein [K06100]
- PYM1 (84305): PYM1 exon junction complex associated factor [K14294]
- RNMT (8731): RNA guanine-7 methyltransferase [K00565; EC 2.1.1.56]
- RNGTT (8732): RNA guanylyltransferase and 5'-phosphatase [K13917; EC 2.7.7.50, 3.6.1.74]
- PABPC4 (8761): poly(A) binding protein cytoplasmic 4 [K13126]
- EIF4A3 (9775): eukaryotic translation initiation factor 4A3 [K13025; EC 5.6.2.7]
- SMG7 (9887): SMG7 nonsense mediated mRNA decay factor [K14409]
- RBM8A (9939): RNA binding motif protein 8A [K12876]

[Drugs]
- Zotatifin (USAN/INN); Obefazimod (USAN)

[Related pathways]
- Nucleocytoplasmic transport; RNA degradation; Spliceosome

[References]
- Maquat LE. Nonsense-mediated mRNA decay: splicing, translation and mRNP dynamics. Nat Rev Mol Cell Biol 5:89-99 (2004) doi:10.1038/nrm1310
- Amrani N et al. Early nonsense: mRNA decay solves a translational problem. Nat Rev Mol Cell Biol 7:415-25 (2006) doi:10.1038/nrm1942
- Eulalio A et al. P bodies: at the crossroads of post-transcriptional pathways. Nat Rev Mol Cell Biol 8:9-22 (2007) doi:10.1038/nrm2080
- Mandel CR et al. Protein factors in pre-mRNA 3'-end processing. Cell Mol Life Sci 65:1099-122 (2008) doi:10.1007/s00018-007-7474-3
- Clement SL and Lykke-Andersen J. No mercy for messages that mess with the ribosome. Nat Struct Mol Biol 13:299-301 (2006) doi:10.1038/nsmb0406-299
